(GlcNAc)3 (Man)3 (Asn)1
KEGG glycan G11051

[Properties]
* Mass: 1096 (Asn)
* Composition: (GlcNAc)3 (Man)3 (Asn)1

[Cross-references]
* CCSD
* GlyTouCan: G35619UY
* JCGGDB: JCGG-STR013826
